AGPAT3, 1-acylglycerol-3-phosphate O-acyltransferase 3 (Macaca mulatta)
============================================================

Lipid-related gene in the LIPID MAPS Proteome Database (LMP013747). Gene ID 713301. UniProt F6TQ24.

Map Location: chromosome:3
KEGG pathways: Glycerolipid metabolism; Glycerophospholipid metabolism; Metabolic pathways; Triacylglycerol biosynthesis
GO function: transferase activity, transferring acyl groups (IEA)
GO component: endoplasmic reticulum (IEA); plasma membrane (IEA)
Domains: Phospholipid/glycerol acyltransferase